Candidate Homo sapiens genes, from OCR of the figure and alias matching: GRB2, ECA1, RHEB, TSC2, TSC1, MITF, TREM2, SYK, TEC, BTK, BLNK, OSCAR

Caption: Signal passways in the process of osteoclastogenesis under the stimulation of M-CSF. PI3K-Akt pathway: M-CSF binds to its receptor c-Fms, induces partial phosphorylation of key sites in the c-Fms tail, and recruits the tyrosine kinase c-Src. The partially phosphorylated receptor binds to c-Src to form a c-Fms/c-Src Protein complex. Then the complex recruits E3 ubiquitin ligase (c-Cbl) and causes it to undergo tyrosine phosphorylation. As a response, the phosphorylated c-Cbl causes receptor ubiquitination, which further causes the receptor to be completely phosphorylated. Subsequently, the c-Fms/c-Src protein complex recruits phosphatidylinositol 3-kinase (PI3K) to trigger the PI3K-Akt pathway for OCPs activation and proliferation. MAPK pathway: After the receptor was stimulated, the receptor associated Grb2/Sos activates the MAPK signaling cascade, which conclusively leads to the phosphorylation and activation of the extracellular signal-regulated kinase (ERK) to promote the formation of osteoclasts. Co-Stimulatory pathway: M-CSF also promotes the co-stimulatory pathway of nuclear factor activated T cells 1 (NFATc1). M-CSF can activate the Fc receptor common gamma subunit (FcRγ) and dnax activation protein 12 (DAP12), which further activate the tyrosine kinase Syk. Syk forms a complex with Btk/Tec, BLNK/SLP76. The complex further activates PLCγ, initiates the PLC pathway, and dephosphorylates the transcription factor NFATc1 to promote its entry into the nucleus and induce the differentiation of precursor cells into osteoclasts.
Paper: Recent Advances in Osteoclast Biological Behavior. Yang Sun, et al. Front Cell Dev Biol. 2021;9:788680. PMC8694526, F2
Pathway figure: Recent Advances in Osteoclast Biological Behavior
